Pathway figure: Mechanistic aspects of DME regulation in mouse liver tumors with mutations in either the Ctnnb1, Hras, or Braf oncogene
Paper: Regulation of expression of drug-metabolizing enzymes by oncogenic signaling pathways in liver tumors: a review. Albert Braeuning, et al. Acta Pharm Sin B. 2020 Jan;10(1):113-122. PMC6976994, F3
Text mining of the figure suggests these Homo sapiens genes: CYP2E1, CTNNB1, CYP1A1, AHR

Caption: Mechanistic aspects of DME regulation in mouse liver tumors with mutations in either the Ctnnb1, Hras, or Braf oncogene. Signaling through β-catenin affects DME gene expression by different mechanisms involving β-catenin/TCF-dependent promoter activation and various ways of cooperation with nuclear xeno-sensing receptors, e.g., AHR and CAR. Moreover, synthesis of the CYP prosthetic group heme is augmented by β-catenin signaling in hepatocytes. Tumors with mutationally activated HA-RAS harbor high levels of phosphorylated, active extracellular signal-regulated kinase (ERK) 1/2. Phosphorylated ERK retains the constitutive androstane receptor (CAR) in the cytosol to inhibit DME induction by CAR agonists. This phenomenon is not observed in tumors with mutationally activated B-RAF, where ERK phosphorylation is much less pronounced. Antagonistic action of the DME-inhibiting mitogen-activated protein kinase (MAPK) pathway and the DME-inducing β-catenin pathway have been described, for example via the induction of dual-specificity phosphatases (DUSP) by the β-catenin pathway. For more details, please refer to the main text.
